MNXR202663: reaction in the MetaNetX namespace

Reaction: formylthiophene (MNXM117027) + hydrogen cyanide (MNXM727657) = (2R)-2-hydroxy-2-(thiophen-2-yl)acetonitrile (MNXM1379826)
Mass and charge balanced.
Compounds:
- formylthiophene (MNXM117027; chebi:87301), C5H4OS, charge 0, SMILES O=CC1=CC=CS1
- hydrogen cyanide (MNXM727657; chebi:18407), CHN, charge 0, SMILES [H]C#N
- (2R)-2-hydroxy-2-(thiophen-2-yl)acetonitrile (MNXM1379826; chebi:197332), C6H5NOS, charge 0, SMILES N#C[C@@H](O)C1=CC=CS1

The same reaction in each source database:
- Rhea 77455: formylthiophene + hydrogen cyanide = (2R)-2-hydroxy-2-(thiophen-2-yl)acetonitrile
